Simplified pathways showing the effect of F-6 cell proliferation and death
Furanoic Lipid F-6, A Novel Anti-Cancer Compound that Kills Cancer Cells by Suppressing Proliferation and Inducing Apoptosis. Jassim M. Al-Hassan, et al. Cancers (Basel). 2019 Jul;11(7):960. PMC6678287, F6

Simplified pathways showing the effect of F-6 cell proliferation and death. (A) Leukemic cell line K562 cells. F-6 suppresses cell proliferation by inhibiting JNK activity that prevents c-Jun activation, and PI3K-Akt-mTOR pathway. It also suppresses Akt:BAX-mediated mitochondrial protection and promotes intrinsic pathway of apoptosis. (B) MDA MB-231 breast cancer cells. F-6 suppresses cell proliferation by inhibiting PI3K-Akt-mTOR pathway. It also suppresses Akt:BAX-mediated mitochondrial protection and promotes intrinsic pathway of apoptosis. Therefore, F6 suppresses cell proliferation and promotes apoptotic cell death in both of these types of cancer cells.

Possible Homo sapiens genes, matched automatically to the figure's text: BAX, MTOR, CASP7, CASP9, CASP3
Possible Mus musculus genes, matched automatically to the figure's text: Bax, Hba-x, Mtor, Casp7, Casp9, Casp3
